RHEA:82231: (S)-3-chloro-1-phenyl-1-propanol + NADP(+) = 3-chloro-1-phenyl-1-propanone + NADPH + H(+)

Left side:
- (S)-3-chloro-1-phenyl-1-propanol: CHEBI:232114; formula C9H11ClO, charge 0; SMILES O[C@@H](CCCl)c1ccccc1
- NADP(+) [NADP(3−)]: CHEBI:58349; formula C21H25N7O17P3, charge -3; SMILES NC(=O)c1ccc[n+]([C@@H]2O[C@H](COP(=O)([O-])OP(=O)([O-])OC[C@H]3O[C@@H](n4cnc5c(N)ncnc54)[C@H](OP(=O)([O-])[O-])[C@@H]3O)[C@@H](O)[C@H]2O)c1
Right side:
- 3-chloro-1-phenyl-1-propanone: CHEBI:232113; formula C9H9ClO, charge 0; SMILES O=C(CCCl)c1ccccc1
- NADPH [NADPH(4−)]: CHEBI:57783; formula C21H26N7O17P3, charge -4; SMILES NC(=O)C1=CN([C@@H]2O[C@H](COP(=O)([O-])OP(=O)([O-])OC[C@H]3O[C@@H](n4cnc5c(N)ncnc54)[C@H](OP(=O)([O-])[O-])[C@@H]3O)[C@@H](O)[C@H]2O)C=CC1
- H(+) [hydron]: CHEBI:15378; formula H, charge 1; SMILES [H+]
Reaction SMILES (left to right): O[C@@H](CCCl)C1=CC=CC=C1.NC(=O)C1=CC=C[N+]([C@@H]2O[C@H](COP(=O)([O-])OP(=O)([O-])OC[C@H]3O[C@@H](N4C=NC5=C4N=CN=C5N)[C@H](OP(=O)([O-])[O-])[C@@H]3O)[C@@H](O)[C@H]2O)=C1>>O=C(CCCl)C1=CC=CC=C1.NC(=O)C1=CN([C@@H]2O[C@H](COP(=O)([O-])OP(=O)([O-])OC[C@H]3O[C@@H](N4C=NC5=C4N=CN=C5N)[C@H](OP(=O)([O-])[O-])[C@@H]3O)[C@@H](O)[C@H]2O)C=CC1.[H+]
Status: approved, chemically balanced.
Gene Ontology function: GO:0004090 carbonyl reductase (NADPH) activity
Cross-references: MetaCyc RXN-14687
Specific form of: a secondary alcohol + NADP(+) = a ketone + NADPH + H(+) (RHEA:19257)

Enzymes curated in Swiss-Prot (1 proteins, 1 organisms):
- Saccharomyces cerevisiae (strain ATCC 204508 / S288c) (Baker's yeast): GRE2, NADPH-dependent methylglyoxal reductase GRE2 (Q12068; physiological direction right-to-left; experimental; PMID:20111861)

Literature: PMID:20111861
